Serine-threonine kinase receptor-associated protein (gene STRAP, UniProt Q9Y3F4, HMDBP14471); also called MAP activator with WD repeats, UNR-interacting protein, WD-40 repeat protein PT-WD

Organism: Homo sapiens
Specific function: The SMN complex plays a catalyst role in the assembly of small nuclear ribonucleoproteins (snRNPs), the building blocks of the spliceosome. Thereby, plays an important role in the splicing of cellular pre-mRNAs. Most spliceosomal snRNPs contain a common set of Sm proteins SNRPB, SNRPD1, SNRPD2, SNRPD3, SNRPE, SNRPF and SNRPG that assemble in a heptameric protein ring on the Sm site of the small nuclear RNA to form the core snRNP. In the cytosol, the Sm proteins SNRPD1, SNRPD2, SNRPE, SNRPF and SNRPG are trapped in an inactive 6S pICln-Sm complex by the chaperone CLNS1A that controls the assembly of the core snRNP. Dissociation by the SMN complex of CLNS1A from the trapped Sm proteins and their transfer to an SMN-Sm complex triggers the assembly of core snRNPs and their transport to the nucleus. STRAP plays a role in the cellular distribution of the SMN complex. Negatively regulates TGF-beta signaling but positively regulates the PDPK1 kinase activity by enhancing its autophosphorylation and by significantly reducing the association of PDPK1 with 14-3-3 protein.
Domains: WD40 (PF00400)

Associated metabolites:
TGF-beta

Gene Ontology:
Biological process: neuron differentiation; negative regulation of transcription from RNA polymerase II promoter; spliceosomal snRNP assembly; negative regulation of transforming growth factor beta receptor signaling pathway; negative regulation of epithelial to mesenchymal transition; negative regulation of epithelial cell proliferation; negative regulation of epithelial cell migration; maintenance of gastrointestinal epithelium; alternative mRNA splicing, via spliceosome; negative regulation of pathway-restricted SMAD protein phosphorylation
Cellular component: cytosol; cytoplasm; nucleus; SMN complex; SMN-Sm protein complex
Molecular function: RNA binding; receptor binding; mRNA binding; U2 snRNP binding

References:
PMID 14702039, PMID 15489334, PMID 18669648, PMID 11230166, PMID 16541075, PMID 23186163, PMID 21269460, PMID 24275569, PMID 10049359, PMID 10646843, PMID 15848170, PMID 16159890, PMID 16251192, PMID 19011621